Organism: Homo sapiens
Source: HGNC, functional category of intercellular communication
Parent category: secreted receptor

Members (4):
- PGLYRP1, PGLYRP2, PGLYRP3, PGLYRP4

Category: peptidoglycan